UDP-4-amino-4,6-dideoxy-N-acetyl-alpha-D-glucosamine:2-oxoglutarate aminotransferase
KEGG reaction R04529

Equation
UDP-2-acetamido-4-amino-2,4,6-trideoxy-alpha-D-glucose + 2-Oxoglutarate <=> UDP-2-acetamido-4-dehydro-2,6-dideoxyglucose + L-Glutamate

Compounds
  L-Glutamate (C00025, C5H9NO4)
  2-Oxoglutarate (C00026, C5H6O5)
  UDP-2-acetamido-4-dehydro-2,6-dideoxyglucose (C04613, C17H25N3O16P2)
  UDP-2-acetamido-4-amino-2,4,6-trideoxy-alpha-D-glucose (C04630, C17H28N4O15P2)

Substrate-product pairs
  L-Glutamate / 2-Oxoglutarate (RC00006)
  UDP-2-acetamido-4-dehydro-2,6-dideoxyglucose / UDP-2-acetamido-4-amino-2,4,6-trideoxy-alpha-D-glucose (RC00781)

Pathways
  Biosynthesis of various nucleotide sugars (map00541)
  Metabolic pathways (map01100)
  Biosynthesis of nucleotide sugars (map01250)

Modules
  UDP-BacNAc4NAc biosynthesis, UDP-GlcNAc => UDP-BacNAc4NAc (M01010)
  CMP-Leg5Ac7Ala biosynthesis, UDP-GlcNAc => CMP-Leg5Ac7Ala (M01012)

Enzymes
  UDP-N-acetylbacillosamine transaminase (EC 2.6.1.34)

Orthologs
  UDP-N-acetylbacillosamine transaminase (pglE, K15910)
  UDP-4-amino-4,6-dideoxy-N-acetyl-beta-L-idosamine transaminase / UDP-N-acetylbacillosamine transaminase (elg2, lea2, K24280)
  UDP-N-acetylbacillosamine transaminase (lea2, K24302)

Cross-references
  RHEA: 31666
